Phenylcoumaran benzylic ether reductase Pyrc5 (gene PYRC5, UniProt O81355, HMDBP13707); also called Minor fruit allergen Pyr c 5

Organism: Pyrus communis
EC: 1.23.1.-
Specific function: Oxidoreductase involved in lignan biosynthesis (PubMed:11606193). Catalyzes the NADPH-dependent reduction of phenylcoumaran benzylic ethers (PubMed:11606193). Converts dehydrodiconiferyl alcohol (DDC) to isodihydrodehydrodiconiferyl alcohol (IDDDC) (PubMed:11606193).
Domains: NmrA (PF05368)

Associated metabolites:
Lignan

Gene Ontology:
Biological process: lignan biosynthetic process
Molecular function: phenylcoumaran benzylic ether reductase activity

References:
PMID 11606193